Otx2: innate immunity interactions
Curated in InnateDB. Organism: Mus musculus.

- Dnajc2 interacts with Otx2 (physical association; Otx2 dna). chromatin immunoprecipitation assay, embryonic stem cell, embryo, PMID 25361733